MNXR120549: cyclopeptine,2-oxoglutarate:oxygen oxidoreductase

Reaction: (-)-cyclopeptine + 2-oxoglutarate + O2 = CO2 + succinate + (Z)-dehydrocyclopeptine + H2O
Mass and charge balanced.
Compounds:
- (-)-cyclopeptine (MNXM104184; chebi:71333), C17H16N2O2, charge 0, SMILES CN1C(=O)C2=C(C=CC=C2)NC(=O)[C@@H]1CC1=CC=CC=C1
- 2-oxoglutarate (MNXM1368744; chebi:16810), C5H4O5, charge -2, SMILES O=C([O-])CCC(=O)C(=O)[O-]
- O2 (MNXM735438; chebi:15379), O2, charge 0, SMILES O=O
- CO2 (MNXM13; chebi:16526), CO2, charge 0, SMILES O=C=O
- succinate (MNXM25; chebi:30031), C4H4O4, charge -2, SMILES O=C([O-])CCC(=O)[O-]
- (Z)-dehydrocyclopeptine (MNXM725978; chebi:71330), C17H14N2O2, charge 0, SMILES CN1C(=O)C2=C(C=CC=C2)NC(=O)/C1=C/C1=CC=CC=C1
- H2O (WATER; mnx:WATER), H2O, charge 0, SMILES [H]O[H]
EC numbers: 1.14.11.81 ((-)-cyclopenine synthase)

The same reaction in each source database:
- KEGG R13110 (cyclopeptine,2-oxoglutarate:oxygen oxidoreductase): Cyclopeptine + 2-Oxoglutarate + Oxygen <=> Dehydrocyclopeptine + Succinate + CO2 + H2O
- MetaCyc RXN-16976 (cyclopenin dioxygenase): cyclopeptine + 2-oxoglutarate + dioxygen => dehydrocyclopeptine + succinate + CO2 + H2O
- Rhea 74479: (-)-cyclopeptine + 2-oxoglutarate + O2 = (Z)-dehydrocyclopeptine + succinate + CO2 + H2O
- ModelSEED rxn46034 (cyclopenin dioxygenase): O2 + 2-Oxoglutarate + (3S)-3-benzyl-4-methyl-3,4-dihydro-1H-1,4-benzodiazepine-2,5-dione = H2O + CO2 + Succinate + (Z)-dehydrocyclopeptine
